Organism: Homo sapiens
Category: Drug Action

## Description
Amiloride is a K+ (potassium-sparing diuretics) that works by directly blocking the epithelial sodium channel mainly in the distal convoluted tubule in the nephrons of the kidney in Homo Sapiens. This pathway focuses on the action of the diuretic Amiloride on the ENaC of the distal convoluted tubule which works by inhibiting sodium reabsorption. This promotes the loss of sodium in the sodium-potassium pump as well as water from the body, but without depleting potassium. Amiloride exerts its potassium-sparing effect through the inhibition of sodium reabsorption at the distal convoluted tubule, cortical collecting tubule, and collecting duct; this decreases the net negative potential of the tubular lumen and reduces both potassium and hydrogen secretion and their subsequent excretion. Amiloride is not an aldosterone antagonist and its effects are seen even in the absence of aldosterone. Usage of this drug alleviates symptoms of edema (swelling), oliguria (decreased urine output), high blood pressure, hypokalemia in patients taking diuretics.

## Proteins
Sodium/potassium-transporting ATPase subunit alpha-1 (ATP1A1, P05023); Sodium/potassium-transporting ATPase subunit alpha-2 (ATP1A2, P50993); Sodium/potassium-transporting ATPase subunit alpha-3 (ATP1A3, P13637); Sodium/potassium-transporting ATPase subunit alpha-4 (ATP1A4, Q13733); Sodium/potassium-transporting ATPase subunit beta-1 (ATP1B1, P05026); Sodium/potassium-transporting ATPase subunit beta-2 (ATP1B2, P14415); Sodium/potassium-transporting ATPase subunit beta-3 (ATP1B3, P54709); Sodium/potassium-transporting ATPase subunit gamma (FXYD2, P54710); Amiloride-sensitive sodium channel subunit alpha (SCNN1A, P37088); Amiloride-sensitive sodium channel subunit beta (SCNN1B, P51168); Amiloride-sensitive sodium channel subunit delta (SCNN1D, P51172); Amiloride-sensitive sodium channel subunit gamma (SCNN1G, P51170); Potassium channel subfamily K member 1 (KCNK1, O00180); Urea transporter 2 (SLC14A2, Q15849); Chloride channel protein ClC-Ka (CLCNKA, P51800)

## Compounds and other labels in the diagram
Amiloride; Potassium; Sodium

## References
PMID 10653443, PMID 1092541, PMID 6927605

Pathway: Amiloride Action Action Pathway (PW124026)